cyclic 2,3-bisphosphoglycerate (cpd45669) in ModelSEED biochemistry

formula C3H3O9P2, charge -3, mass 244.999; SMILES O=C([O-])[C@@H]1COP(=O)([O-])OP(=O)([O-])O1; InChIKey PZJOIILIPTVGFU-REOHCLBHSA-K

Synonyms: DPGS; cyclic 2,3-diphosphoglycerate

MetaCyc CPD-22623

Consumed in:
- H2O + cyclic 2,3-bisphosphoglycerate => 2 H+ + DPG (rxn57075)
- ADP + Phosphate + cyclic 2,3-bisphosphoglycerate => ATP + H+ + DPG (rxn58909)